4-hydroxy-2-oxohexanoate aldolase
Rhea reaction RHEA:36003

Enzyme classification: EC 4.1.3.43, 4-hydroxy-2-oxohexanoate aldolase
Equation: (S)-4-hydroxy-2-oxohexanoate = propanal + pyruvate
Participants:
- (S)-4-hydroxy-2-oxohexanoate: CHEBI:73142; formula C6H9O4, charge -1; SMILES CC[C@H](O)CC(=O)C(=O)[O-]
- propanal: CHEBI:17153; formula C3H6O, charge 0; SMILES CCC=O
- pyruvate: CHEBI:15361; formula C3H3O3, charge -1; SMILES CC(=O)C(=O)[O-]
Reaction SMILES (left to right): CC[C@H](O)CC(=O)C(=O)[O-]>>[H]C(=O)CC.CC(=O)C(=O)[O-]
Status: approved, chemically balanced.
Cross-references: KEGG R05298; MetaCyc RXN-12735

Enzymes curated in Swiss-Prot (8 proteins, 8 organisms):
- Mycobacterium tuberculosis (strain ATCC 25618 / H37Rv): hsaF, 4-hydroxy-2-oxohexanoate aldolase (P9WMK5; physiological direction left-to-right; experimental; PMID:23614353)
- Paraburkholderia xenovorans (strain LB400): bphI, 4-hydroxy-2-oxovalerate aldolase 4 (P51015; experimental; PMID:19476337)
- Thermus thermophilus (strain ATCC 27634 / DSM 579 / HB8): TTHB246, 4-hydroxy-2-oxovalerate aldolase (Q53WI0; experimental; PMID:22316175)
- Mycobacterium bovis (strain ATCC BAA-935 / AF2122/97): hsaF, 4-hydroxy-2-oxohexanoate aldolase (Q7TW97; physiological direction left-to-right; by similarity)
- Mycobacterium bovis (strain BCG / Pasteur 1173P2): hsaF, 4-hydroxy-2-oxohexanoate aldolase (A1KPL9; physiological direction left-to-right; by similarity)
- Mycobacterium bovis (strain BCG / Tokyo 172 / ATCC 35737 / TMC 1019): hsaF, 4-hydroxy-2-oxohexanoate aldolase (C1AHZ2; physiological direction left-to-right; by similarity)
- Mycobacterium tuberculosis (strain ATCC 25177 / H37Ra): hsaF, 4-hydroxy-2-oxohexanoate aldolase (A5U8K8; physiological direction left-to-right; by similarity)
- Mycobacterium tuberculosis (strain CDC 1551 / Oshkosh): hsaF, 4-hydroxy-2-oxohexanoate aldolase (P9WMK4; physiological direction left-to-right; by similarity)

Literature: PMID:23614353, PMID:22081904, PMID:19476337
